MNXR121506: thioglucosidase

Reaction: D-glucose + an N-(sulfonatooxy)alkenimidothioic acid with a terminal double bond = an alkenyl-glucosinolate + H2O
Not balanced or not checked.
Compounds:
- D-glucose (MNXM1364061; chebi:4167), C6H12O6, charge 0, SMILES OC[C@H]1OC(O)[C@H](O)[C@@H](O)[C@@H]1O
- an N-(sulfonatooxy)alkenimidothioic acid with a terminal double bond (MNXM7047; metacycM:Alkenyl-Thiohydroximate-O-Sulfates), C3H4NO4S2*, charge -1, SMILES C=C[*]/C(S)=N/OS(=O)(=O)[O-]
- an alkenyl-glucosinolate (MNXM735584; metacycM:alkenyl-glucosinolate), C9H14NO9S2*, charge -1, SMILES C=C[*]/C(=N/OS(=O)(=O)[O-])S[C@@H]1O[C@H](CO)[C@@H](O)[C@H](O)[C@H]1O
- H2O (WATER; mnx:WATER), H2O, charge 0, SMILES [H]O[H]
EC numbers: 3.2.1.147 (thioglucosidase)

The same reaction in each source database:
- MetaCyc RXN-18216: an alkenyl-glucosinolate + H2O => an N-(sulfonatooxy)alkenimidothioic acid with a terminal double bond + D-glucopyranose
- ModelSEED rxn42550: H2O + alkenyl-glucosinolate = D-Glucose + H+ + Alkenyl-Thiohydroximate-O-Sulfates
